Caption: Upon challenge with bacteria including an entomopathogenic bacterium, X. hominickii, Se-DSP1 is secreted to the plasma to activate serine protease (SP) cascade for activating phenoloxidase (‘PO’) and Spz. Activated PO can catalyze melanin formation to suppress the growth of pathogenic bacteria. Activated Spz can bind to SeToll receptor to activate PLA2 and the expression of antimicrobial peptide (gallerimycin (‘Gal’), gloverin (‘Glv’), and lysozyme (‘Lyz’)) genes. Activated PLA2 can catalyze eicosanoid biosynthesis to mediate cellular immune responses to defend bacterial infection along with AMPs. To overcome tmmune responses mediated by Se-DSP1, X. hominickii produces and secretes secondary metabolites including EMP to inhibit the secretion of Se-DSP1 and prevent its immune-mediating activity.
Paper: Immune mediation of HMG-like DSP1 via Toll-Spätzle pathway and its specific inhibition by salicylic acid analogs. Md. Mahi Imam Mollah, et al. PLoS Pathog. 2021 Mar;17(3):e1009467. PMC8023496, F13
Pathway figure: Immune mediation of HMG-like DSP1 via Toll-Spätzle pathway and its specific inhibition by salicylic acid analogs
